Possible Homo sapiens genes, matched automatically to the figure's text: WNT10B, WNT1, WNT2, RNF43, APC, GSK3B, CTNNB1

Caption: Schematic representation of the Wnt signaling pathway with selected inhibitors. Wnt ligands are palmitoylated by the acyltransferase porcupine in the endoplasmic reticulum and transported to the Golgi complex. The transmembrane protein Wntless facilitates the subsequent transfer of Wnt ligands to the plasma membrane for secretion. β-Catenin, the key effector of Wnt signaling, will be constantly degraded by the destruction complex in the absence of Wnt. Casein kinase 1 (CK1) and glycogen synthase kinase 3β (GSK3β) in the complex phosphorylate β-catenin, which is then recognized by the E3-ligase β-TrCP for ubiquitination and proteosomal degradation. Upon Wnt ligand engagement of the Frizzled and low-density lipoprotein-related protein (LRP) receptors, the destruction complex will be inhibited, and the free cytosolic β-catenin will be translocated to the nucleus. Within the nucleus, β-catenin binds to the T cell factor (TCF) transcription factor together with other coactivators such as cAMP-response element-binding protein-binding protein (CBP) and p300 to regulate Wnt target gene transcription. The membrane-bound E3 ligases RNF43/ZNRF3 are Wnt negative feedback targets that will suppress Wnt signaling by removing Frizzled receptors from the cell surface and neutralizing the Wnt agonist R-spondin/leucine-rich repeat-containing G protein-coupled receptor (LGR) complex formation. Mutations in different Wnt signaling components (represented with red arrows) are frequently observed in colorectal cancers and have been found to cause pathway deregulation and tumorigenesis. Inhibitors targeting Wnt signaling at different cellular levels of the cascade are summarized in green boxes. LEF, lymphoid enhancer-binding factor; IWP, inhibitor of Wnt production; APC, adenomatous polyposis coli; TNK, tankyrase; DVL, Dishevelled.
Paper: Targeting Wnt signaling in colorectal cancer. A Review in the Theme: Cell Signaling: Proteins, Pathways and Mechanisms. Laura Novellasdemunt, et al. Am J Physiol Cell Physiol. 2015 Oct 15;309(8):C511-C521. PMC4609654, F1
Pathway figure: The Wnt signaling pathway with selected inhibitors
